Microarray Analysis of the Gene Expression Profile and Lipid Metabolism in Fat-1 Transgenic Cattle
Microarray Analysis of the Gene Expression Profile and Lipid Metabolism in Fat-1 Transgenic Cattle. Xinfeng Liu, et al. PLoS One. 2015;10(10):e0138874. PMC4591129, F3

Red nodes indicate the significantly up-regulated genes in fat-1 transgenic cattle, and the pink nodes indicate the significantly down-regulation genes.

Candidate Homo sapiens genes, from OCR of the figure and alias matching: APOA1, PLTP, SCD, LPL, UCP1, ILK, UBC, AQP7
Candidate Mus musculus genes, from OCR of the figure and alias matching: Apo, Pltp, cy, Fabp3, Lpl, Cpt2, Ucp1, Ilk, Ubc, Aqp7
